Human diseasome network highlighting the interconnections between ODs and CDs
Pathway Maps of Orphan and Complex Diseases Using an Integrative Computational Approach. Kais Ghedira, et al. Biomed Res Int. 2020;2020:4280467. PMC7744584, F5

Human diseasome network highlighting the interconnections between ODs and CDs. CD disease nodes are represented in pink colors while OD disease nodes are represented in orange colors. The connection is made between ODs and CDs if both disorders share at least 10 genes.
